N'-nitrosonornicotine
organism not stated, Comparative Toxicogenomics Database, MeSH C008655

Effects on cell and tissue processes:
- N'-nitrosonornicotine results in increased cell population proliferation, in Lung, Cell Line, Tumor (PMID 17630920)
- N'-nitrosonornicotine results in increased cell population proliferation, in Endothelial Cells (PMID 17630920)
